Regulon: Zur regulon
Species: Bifidobacterium angulatum DSM 20098
Database: RegPrecise 3
Biological process: Zinc homeostasis
Effector: Zinc ion, (Zn2+)
Regulator family: FUR
Regulator locus tag: BIFANG_00962
Regulog: Zur - Bifidobacteriaceae
Regulator type: Transcription factor
Regulation mode: repressor
Size: 4 genes in 3 operons
Method: comparative genomics reconstruction; positions are relative to the first gene's start codon

Regulated operons:
Operon czcD
  Site: TACTGAGAAGCAGTCTCATCT at -42 (score 5.5)
  czcD (BIFANG_00989): Cobalt-zinc-cadmium resistance protein CzcD
Operon znuA
  Site: TACTGATAACGGTTCTCATTT at -150 (score 5.8)
  znuA (BIFANG_00140): Zinc ABC transporter, periplasmic-binding protein ZnuA
Operon znuC-znuB
  Site: TATTGAAAACGATTGTCAGCA at -27 (score 5.9)
  znuC (BIFANG_01134): Zinc ABC transporter, ATP-binding protein ZnuC
  znuB (BIFANG_01133): Zinc ABC transporter, inner membrane permease protein ZnuB
